# LCE1B
Organism: Homo sapiens
Identifier: Q5T7P3
Protein name: Late cornified envelope protein 1B

Regulation collected from pathway and interaction resources:
1. Binding partners, no direction known: ADAMTSL4 [HuRI, IntAct; PMID 25416956, 32296183]; HOXA1 [HuRI, IntAct; PMID 25416956, 29892012, 31515488, 32296183]; KRTAP1-5 [HuRI, IntAct; PMID 32296183]; KRTAP10-5 [HuRI, IntAct; PMID 25416956, 29892012, 32296183]; KRTAP10-7 [HuRI, IntAct; PMID 25416956, 29892012, 32296183]; KRTAP10-8 [HuRI, IntAct; PMID 25416956, 29892012, 32296183]; KRTAP10-9 [HuRI, IntAct; PMID 25416956, 29892012, 32296183]; KRTAP12-3 [HuRI, IntAct; PMID 32296183]; KRTAP3-2 [HuRI, IntAct; PMID 25416956, 29892012, 31515488, 32296183]; KRTAP4-12 [HuRI, IntAct; PMID 25416956, 29892012, 32296183]; KRTAP4-2 [HuRI, IntAct; PMID 25416956, 29892012, 32296183]; KRTAP5-9 [HuRI, IntAct; PMID 25416956, 29892012, 31515488, 32296183]; KRTAP9-2 [HuRI, IntAct; PMID 25416956, 29892012, 32296183]; NOTCH2NLA [HuRI, IntAct; PMID 25416956, 29892012, 31515488]; RGS20 [HuRI, IntAct; PMID 25416956, 29892012, 31515488, 32296183]

Intercellular roles and location: intracellular